A compound

[Properties]
Formula: C19H28N4O18P2
Exact mass: 662.0874
Mol weight: 662.39

[Reactions]
this compound <=> UDP-2,3-diacetamido-2,3-dideoxy-alpha-D-mannuronate (R09600, EC 5.1.3.23)
Acetyl-CoA + UDP-2-acetamido-3-amino-2,3-dideoxy-alpha-D-glucuronate <=> CoA + this compound (R10100, EC 2.3.1.201)
this compound + Archaeal dolichyl N-acetyl-alpha-D-glucosaminyl phosphate <=> UDP + Archaeal dolichyl 3-O-(2,3-diacetamido-2,3-dideoxy-beta-D-glucuronsyl)-N-acetyl-alpha-D-glucosaminyl phosphate (R11224, EC 2.4.1.335)

[Pathways]
O-Antigen nucleotide sugar biosynthesis (map00541)
Metabolic pathways (map01100)
Biosynthesis of nucleotide sugars (map01250)

[Modules]
UDP-ManNAc3NAcA biosynthesis, UDP-GlcNAc => UDP-ManNAc3NAcA (M01035)

[Classification]
Nucleotide sugars [br08020.html] > Monosaccharides vs nucleotides

This compound is UDP-2,3-diacetamido-2,3-dideoxy-alpha-D-glucuronate.
KEGG compound C19725
Also called: UDP-alpha-D-GlcNAc3NAcA; UDP-2,3-diacetamido-2,3-dideoxy-alpha-D-glucuronic acid

[Cross-references]
PubChem: 135626192
PDB-CCD: MJL[PDBj]
